Aberrant regulation of mitotic cell cycle due to RB1 defects

Organism: Homo sapiens
Source: Reactome R-HSA-9687139

RB1 was the first tumor suppressor gene discovered. Bi-allelic loss of function of the RB1 gene, located at the chromosomal band 13q14, is the underlying cause of both familial and sporadic retinoblastoma, a pediatric eye cancer (reviewed by Lohmann and Gallie 2000, Knudson 2001, Corson and Gallie 2007). Besides retinoblastoma, carriers of germline RB1 mutations are predisposed to an array of other cancers, called second primary tumors, such as pinealoblastoma, osteosarcoma, leiomyosarcoma, rhabdomyosarcoma and melanoma (reviewed by Lohmann and Gallie 2000).
Inactivating somatic mutations in the RB1 gene are frequent in bladder cancer (Cancer Genome Atlas Research Network 2014), osteosarcoma (Ren and Gu 2017), ovarian cancer (Liu et al. 1994, Kuo et al. 2009, Cancer Genome Atlas Research Network 2011), small-cell lung carcinoma (reviewed by Gazdar et al. 2017), liver cancer (Ahn et al. 2014, Bayard et al. 2018) and esophageal cancer (Gao et al. 2014, Kishino et al. 2016, Salem et al. 2018).
The vast majority of RB1 mutations in cancer represent complete genomic deletions or nonsense and frameshift mutations that are predicted to result in null alleles. Missense mutations are rare and usually result in partially active RB1 mutants. Functionally characterized RB1 missense mutations and inframe deletions mostly affect pocket domains A and B and the nuclear localization signal (NLS). RB1 missense mutations reported in cancer are, however, scattered over the entire RB1 coding sequence and the molecular consequences of the vast majority of these mutations have not been studied (reviewed by Dick 2007).
The RB1 protein product, also known as pRB or retinoblastoma protein, is a nuclear protein that plays a major role in the regulation of the G1/S transition during mitotic cell cycle in multicellular eukaryotes. RB1 performs this function by binding to activating E2Fs (E2F1, E2F2 and E2F3), and preventing transcriptional activation of E2F1/2/3 target genes, which include a number of genes involved in DNA synthesis (reviewed by Classon and Harlow 2002, Dick 2007). RB1 also regulates mitotic exit by acting on SKP2, a component of the SCF E3 ubiquitin ligase complex. RB1 facilitates degradation of SKP2 by the anaphase promoting complex/cyclosome (APC/C), thus preventing SKP2-mediated degradation of the cyclin-dependent kinase inhibitor CDKN1B (p27Kip1). RB1-dependent accumulation of p27Kip1 plays an important role in mitotic exit and RB1-mediated tumor suppression (reviewed by Dyson 2016).
In addition to its role in regulation of the G1/S transition and mitotic exit, RB1 also performs other, non-canonical, functions, such as its role in the maintenance of genomic stability, which is linked to its role in chromosome condensation during mitotic prophase. The impact of RB1 mutations on these E2F-independent functions, which are still important for RB1-mediated tumor suppression, has been poorly studied (reviewed by Chau and Wang 2003, Burkhart and Sage 2008, Manning and Dyson 2012, Dyson 2016, Dick et al. 2018).
Evidence (PubMed): 19383911, 17437278, 18650841, 29692417, 12563312, 24476821, 22318235, 17854503, 27401552, 12459729, 21720365, 11905807, 20301625, 8077050

Part of: Diseases of mitotic cell cycle
Sub-pathways:
- Aberrant regulation of mitotic G1/S transition in cancer due to RB1 defects
- Aberrant regulation of mitotic exit in cancer due to RB1 defects

Participating genes (sub-pathways included) (36): ANAPC1, ANAPC10, ANAPC11, ANAPC15, ANAPC16, ANAPC2, ANAPC4, ANAPC5, ANAPC7, CCND1, CCND2, CCND3, CCNE1, CCNE2, CDC16, CDC23, CDC26, CDC27, CDK2, CDK4, CDK6, CDKN1A, CDKN1B, CDKN1C, E2F1, E2F2, E2F3, FZR1, RB1, SKP2, TFDP1, TFDP2, UBE2C, UBE2D1, UBE2E1, UBE2S